paeonol
Mus musculus, Comparative Toxicogenomics Database, MeSH C013638

Interactions in context:
- paeonol inhibits the reaction [Epirubicin results in decreased phosphorylation of AKT1 protein] (PMID 26646421)
- paeonol inhibits the reaction [Epirubicin results in increased expression of BAX protein] (PMID 26646421, 29505745)
- paeonol inhibits the reaction [Epirubicin results in decreased expression of BCL2 protein] (PMID 26646421, 29505745)
- paeonol inhibits the reaction [Epirubicin results in increased cleavage of CASP3 protein] (PMID 26646421, 29505745)
- paeonol inhibits the reaction [Epirubicin results in decreased activity of CAT protein] (PMID 26646421)
- paeonol inhibits the reaction [[CHUK protein binds to IKBKB protein] which results in increased degradation of NFKBIA protein] (PMID 22542583)
- [paeonol inhibits the reaction [[CHUK protein binds to IKBKB protein] which results in increased degradation of NFKBIA protein]] which affects the localization of NFKB1 protein (PMID 22542583)
- [paeonol inhibits the reaction [[CHUK protein binds to IKBKB protein] which results in increased degradation of NFKBIA protein]] which affects the localization of RELA protein (PMID 22542583)
- paeonol inhibits the reaction [lipopolysaccharide, E. coli O26-B6 results in increased expression of [CHUK protein binds to IKBKB protein]] (PMID 22542583)
- paeonol inhibits the reaction [lipopolysaccharide, E. coli O26-B6 results in increased expression of IL1B mRNA] (PMID 22542583)
- paeonol inhibits the reaction [lipopolysaccharide, E. coli O26-B6 results in increased expression of IL1B protein] (PMID 22542583)
- paeonol inhibits the reaction [lipopolysaccharide, E. coli O26-B6 results in increased secretion of IL1B protein] (PMID 22542583)
- paeonol inhibits the reaction [Epirubicin results in increased expression of IL2 mRNA] (PMID 26646421, 29505745)
- paeonol inhibits the reaction [Epirubicin results in increased expression of IL2 protein] (PMID 29505745)
- paeonol inhibits the reaction [Epirubicin results in increased expression of IL6 mRNA] (PMID 26646421)
- paeonol inhibits the reaction [lipopolysaccharide, E. coli O26-B6 results in increased expression of IL6 mRNA] (PMID 22542583)
- paeonol inhibits the reaction [lipopolysaccharide, E. coli O26-B6 results in increased expression of IL6 protein] (PMID 22542583)
- paeonol inhibits the reaction [lipopolysaccharide, E. coli O26-B6 results in increased secretion of IL6 protein] (PMID 22542583)
- paeonol inhibits the reaction [lipopolysaccharide, E. coli O26-B6 affects the localization of NFKB1 protein] (PMID 22542583)
- paeonol inhibits the reaction [lipopolysaccharide, E. coli O26-B6 results in increased expression of NFKB1 protein] (PMID 22542583)
- paeonol inhibits the reaction [lipopolysaccharide, E. coli O26-B6 results in decreased expression of NFKBIA protein] (PMID 22542583)
- paeonol inhibits the reaction [lipopolysaccharide, E. coli O26-B6 results in increased expression of NOS2 mRNA] (PMID 22542583)
- paeonol inhibits the reaction [lipopolysaccharide, E. coli O26-B6 results in increased expression of NOS2 protein] (PMID 22542583)
- paeonol inhibits the reaction [Epirubicin results in increased cleavage of PARP1 protein] (PMID 26646421)
- paeonol inhibits the reaction [lipopolysaccharide, E. coli O26-B6 results in increased expression of PTGS2 mRNA] (PMID 22542583)
- paeonol inhibits the reaction [lipopolysaccharide, E. coli O26-B6 results in increased expression of PTGS2 protein] (PMID 22542583)
- paeonol inhibits the reaction [lipopolysaccharide, E. coli O26-B6 affects the localization of RELA protein] (PMID 22542583)
- paeonol inhibits the reaction [lipopolysaccharide, E. coli O26-B6 results in increased expression of RELA protein] (PMID 22542583)
- paeonol inhibits the reaction [Epirubicin results in increased expression of TNF mRNA] (PMID 26646421, 29505745)
- paeonol inhibits the reaction [Epirubicin results in increased expression of TNF protein] (PMID 29505745)
- paeonol inhibits the reaction [lipopolysaccharide, E. coli O26-B6 results in increased expression of TNF mRNA] (PMID 22542583)
- paeonol inhibits the reaction [lipopolysaccharide, E. coli O26-B6 results in increased expression of TNF protein] (PMID 22542583)
- paeonol inhibits the reaction [lipopolysaccharide, E. coli O26-B6 results in increased secretion of TNF protein] (PMID 22542583)

Effects on cell and tissue processes:
- paeonol inhibits the reaction [Epirubicin results in increased apoptotic process], in Heart, Myocytes, Cardiac (PMID 29505745)
- paeonol inhibits the reaction [Epirubicin results in increased cell death], in Hepatocytes, Cells, Cultured (PMID 26646421)
- paeonol inhibits the reaction [Epirubicin results in increased cell death], in Myocytes, Cardiac, Cell Line (PMID 29505745)
- paeonol inhibits the reaction [Epirubicin results in decreased glutathione biosynthetic process], in Liver (PMID 26646421)
- paeonol inhibits the reaction [Epirubicin results in increased reactive oxygen species biosynthetic process], in Liver (PMID 26646421)
- paeonol inhibits the reaction [Epirubicin results in decreased superoxide dismutase activity], in Liver (PMID 26646421)
